MMP21: pathway-derived functional interactions
Reactome functional interaction network. Organism: Homo sapiens.

- MMP21 acts on [catalysis] ACTA1, ACTA2, ACTB, ACTBL2, ACTC1, ACTG1, ACTG2, ACTR2, CDH1, CDH3, CTNNA1, CTNNA2, CTNNB1, JUP.